agbl5 (ZFIN:ZDB-GENE-040822-29)
Organism: Danio rerio
Type: Gene Ontology causal activity model

Annotated activities:
- agbl5 acts causally upstream of or within chordate embryonic development [PMID 24022483]
- agbl5 acts causally upstream of or within cilium assembly [PMID 24743595]